G cgb00010 in Corynebacterium glutamicum ATCC 13032
Subsystem of iCBG21FR (BioModels MODEL2102050001), a genome-scale metabolic model of Corynebacterium glutamicum ATCC 13032. It holds 40 reactions and 40 genes.

- 4-Aminobutanal + H2O + NADP+ => 2 H+ + 4-Aminobutanoate + NADPH in the cytosol. 4-Aminobutyraldehyde:NAD+ oxidoreductase (EC 1.2.1.3, 1.2.1.-), encoded by lcl_NC_006958_1_prot_WP_011015386_1_2669.
- 4-Aminobutanal + H2O + NAD+ => 4-Aminobutanoate + NADH + 2 H+ in the cytosol. Aminobutyraldehyde dehydrogenase (EC 1.2.1.3, 1.2.1.-, 1.2.1.19), encoded by lcl_NC_006958_1_prot_WP_011013661_1_441 or lcl_NC_006958_1_prot_WP_011013720_1_527 or lcl_NC_006958_1_prot_WP_011015295_1_2545.
- NAD+ + H2O + Formaldehyde => NADH + 2 H+ + Formate in the cytosol. Aldehyde dehydrogenase  formaldehyde  NAD (EC 1.2.1.46), encoded by lcl_NC_006958_1_prot_WP_003863269_1_315 or lcl_NC_006958_1_prot_WP_011013571_1_326 or lcl_NC_006958_1_prot_WP_011013720_1_527 or lcl_NC_006958_1_prot_WP_011015295_1_2545.
- H2O + NAD+ + Propanal => NADH + Propionate (n-C3:0) + 2 H+ in the cytosol. Aldehyde dehydrogenase  propanal  NAD, encoded by lcl_NC_006958_1_prot_WP_011013720_1_527 or lcl_NC_006958_1_prot_WP_011015295_1_2545.
- NAD+ + H2O + Aminoacetaldehyde => NADH + 2 H+ + Glycine in the cytosol. Aminoacetaldehyde oxidation, encoded by lcl_NC_006958_1_prot_WP_011015386_1_2669.
- Aminoacetaldehyde + NAD+ + H2O => NADH + H+ + Glycine in the cytosol. Aldehyde dehydrogenase  aminoacetaldehyde  NAD, encoded by lcl_NC_006958_1_prot_WP_011013720_1_527 or lcl_NC_006958_1_prot_WP_011015295_1_2545.
- H2O + NADP+ + Propanal => NADPH + Propionate (n-C3:0) + 2 H+ in the cytosol. Aldehyde dehydrogenase (propanal, NADP), encoded by lcl_NC_006958_1_prot_WP_011015386_1_2669.
- H2O + NAD+ + Butanal => NADH + 2 H+ + Butyrate (n-C4:0) in the cytosol. Aldehyde dehydrogenase (butanal, NAD), encoded by lcl_NC_006958_1_prot_WP_011013720_1_527 or lcl_NC_006958_1_prot_WP_011015295_1_2545.
- NAD+ + H2O + Hexanal => NADH + 2 H+ + Hexanoate (n-C6:0) in the cytosol. Aldehyde dehydrogenase  hexanal  NAD (EC 1.2.1.5, 1.2.1.36, 1.2.1.3, 1.2.1.48), encoded by lcl_NC_006958_1_prot_WP_011013720_1_527 or lcl_NC_006958_1_prot_WP_011015295_1_2545.
- NAD+ + H2O + Betaine aldehyde => NADH + 2 H+ + Glycine betaine in the cytosol. Betaine-aldehyde dehydrogenase (EC 1.2.1.8), encoded by lcl_NC_006958_1_prot_WP_011013720_1_527.
- H2O + Betaine aldehyde + NADP+ => 2 H+ + NADPH + Glycine betaine in the cytosol. Betaine-aldehyde dehydrogenase (EC 1.2.1.8), encoded by lcl_NC_006958_1_prot_WP_011013720_1_527.
- D-Glycerate 2-phosphate <=> H2O + Phosphoenolpyruvate in the cytosol. Enolase (EC 4.2.1.11), encoded by lcl_NC_006958_1_prot_WP_003856756_1_947.
- Phosphoenolpyruvate + ADP + H+ => ATP + Pyruvate in the cytosol. Pyruvate kinase (EC 2.7.1.40), encoded by lcl_NC_006958_1_prot_WP_011014873_1_1981 or lcl_NC_006958_1_prot_WP_011015482_1_2779.
- NADH + Pyruvate + H+ => L-Lactate + NAD+ in the cytosol. L-lactate dehydrogenase (EC 1.1.1.27), encoded by lcl_NC_006958_1_prot_WP_011015483_1_2780.
- Pyruvate + NAD+ + CoA => NADH + Acetyl-CoA + CO2 in the cytosol. Pyruvate dehydrogenase (EC 1.2.1.51, 1.8.1.4, 1.2.4.1, 1.2.1.-, 2.3.1.12), encoded by lcl_NC_006958_1_prot_WP_042383473_1_2879 or (lcl_NC_006958_1_prot_WP_011014958_1_2098 and lcl_NC_006958_1_prot_WP_011014985_1_2132) or (lcl_NC_006958_1_prot_WP_011013602_1_357 and lcl_NC_006958_1_prot_WP_011014958_1_2098 and lcl_NC_006958_1_prot_WP_011014985_1_2132).
- Pyruvate + Lipoamide + H+ => CO2 + S-Acetyldihydrolipoamide in the cytosol. Pyruvate dehydrogenase (lipoamide) (EC 1.2.4.1), encoded by lcl_NC_006958_1_prot_WP_011013602_1_357.
- D-Fructose 1,6-bisphosphate <=> Glyceraldehyde 3-phosphate + Dihydroxyacetone phosphate in the cytosol. Fructose-bisphosphate aldolase (EC 4.1.2.13), encoded by lcl_NC_006958_1_prot_WP_011015363_1_2644.
- Dihydroxyacetone phosphate <=> Glyceraldehyde 3-phosphate in the cytosol. Triose-phosphate isomerase (EC 5.3.1.1), encoded by lcl_NC_006958_1_prot_WP_011014466_1_1541.
- Glyceraldehyde 3-phosphate + NAD+ + Phosphate <=> NADH + H+ + 3-Phospho-D-glyceroyl phosphate in the cytosol. Glyceraldehyde-3-phosphate dehydrogenase (EC 1.2.1.59, 1.2.1.12), encoded by lcl_NC_006958_1_prot_2828 or lcl_NC_006958_1_prot_WP_003862250_1_1543 or lcl_NC_006958_1_prot_WP_011013988_1_910.
- ATP + 3-Phospho-D-glycerate <=> ADP + 3-Phospho-D-glyceroyl phosphate in the cytosol. Phosphoglycerate kinase (EC 2.7.2.3), encoded by lcl_NC_006958_1_prot_WP_003862252_1_1542.
- H2O + D-Fructose 1,6-bisphosphate => D-Fructose 6-phosphate + Phosphate in the cytosol. Fructose-bisphosphatase (EC 3.1.3.11), encoded by lcl_NC_006958_1_prot_WP_003856830_1_987 or lcl_NC_006958_1_prot_WP_011013898_1_776.
- D-Glucose 6-phosphate <=> D-Fructose 6-phosphate in the cytosol. Glucose-6-phosphate isomerase (EC 5.3.1.9), encoded by lcl_NC_006958_1_prot_WP_011013928_1_827.
- Glycolaldehyde + H2O + NAD+ => NADH + 2 H+ + Glycolate in the cytosol. Glycolaldehyde dehydrogenase (EC 1.2.1.21), encoded by lcl_NC_006958_1_prot_WP_011013720_1_527 or lcl_NC_006958_1_prot_WP_011015295_1_2545.
- Glyoxylate + H2O + NAD+ => NADH + 2 H+ + Oxalate in the cytosol. Glyoxylate oxidase, encoded by lcl_NC_006958_1_prot_WP_011013720_1_527 or lcl_NC_006958_1_prot_WP_011015295_1_2545 or lcl_NC_006958_1_prot_WP_011015386_1_2669.
- D-Glyceraldehyde + NAD+ + H2O => (R)-Glycerate + NADH + 2 H+ in the cytosol. D-Glyceraldehyde dehydrogenase (EC 1.2.1.3), encoded by lcl_NC_006958_1_prot_WP_011013720_1_527 or lcl_NC_006958_1_prot_WP_011015295_1_2545 or lcl_NC_006958_1_prot_WP_011015386_1_2669.
- L-Lactaldehyde + NAD+ + H2O => NADH + 2 H+ + L-Lactate in the cytosol. Lactaldehyde dehydrogenase (EC 1.2.1.22), encoded by lcl_NC_006958_1_prot_WP_011013720_1_527 or lcl_NC_006958_1_prot_WP_011015295_1_2545 or lcl_NC_006958_1_prot_WP_011015386_1_2669.
- NAD+ + Dihydrolipoamide => NADH + Lipoamide + H+ in the cytosol. Pyruvate dehydrogenase (dihydrolipoamide dehydrogenase) reversible (EC 1.8.1.4, 1.8.1.-), encoded by lcl_NC_006958_1_prot_WP_011013602_1_357 or lcl_NC_006958_1_prot_WP_011013815_1_665.
- GTP + Oxaloacetate => GDP + Phosphoenolpyruvate + CO2 in the cytosol. Phosphoenolpyruvate carboxykinase (GTP) (EC 4.1.1.32), encoded by lcl_NC_006958_1_prot_WP_011015446_1_2735.
- D-Glycerate 2-phosphate <=> 3-Phospho-D-glycerate in the cytosol. Phosphoglycerate mutase (EC 5.4.2.11, 5.4.2.12, 5.4.2.1), encoded by lcl_NC_006958_1_prot_WP_003855496_1_392 or lcl_NC_006958_1_prot_WP_003859605_1_2123 or lcl_NC_006958_1_prot_WP_011013662_1_443.
- D-Glucose 1-phosphate <=> D-Glucose 6-phosphate in the cytosol. Phosphoglucomutase (EC 5.4.2.5, 5.4.2.8, 5.4.2.2), encoded by lcl_NC_006958_1_prot_WP_011014410_1_1465 or lcl_NC_006958_1_prot_WP_011015199_1_2420.
- D-Glucose 6-phosphate + H2O => D-Glucose + Phosphate in the cytosol. PPGKr, encoded by lcl_NC_006958_1_prot_WP_011014747_1_1809.
- ATP + D-Glucose => H+ + ADP + D-Glucose 6-phosphate in the cytosol. Hexokinase (D-glucose:ATP) (EC 2.7.1.1, 2.7.1.2), encoded by lcl_NC_006958_1_prot_WP_011014942_1_2078.
- ATP + Phenol + H2O => AMP + Phosphate + Phenylphosphate + 2 H+ in the cytosol. Phenylphosphate synthase (EC 2.7.9.-), encoded by lcl_NC_006958_1_prot_WP_011013724_1_532 and lcl_NC_006958_1_prot_WP_011013725_1_533.
- ATP + Oxaloacetate => Phosphoenolpyruvate + CO2 + ADP in the cytosol. Phosphoenolpyruvate carboxykinase (EC 4.1.1.49), encoded by lcl_NC_006958_1_prot_WP_011015446_1_2735.
- H2O + NADP+ + Succinic semialdehyde => Succinate + 2 H+ + NADPH in the cytosol. Succinate-semialdehyde dehydrogenase (NADP) (EC 1.2.1.79, 1.2.1.16), encoded by lcl_NC_006958_1_prot_WP_011013348_1_51 or lcl_NC_006958_1_prot_WP_011013720_1_527 or lcl_NC_006958_1_prot_WP_011015326_1_2588.
- NADH + Acetaldehyde + H+ => NAD+ + Ethanol in the cytosol. Alcohol dehydrogenase  reverse rxn  acetaldehyde   ethanol (EC 1.1.1.1, 1.1.1.71), encoded by lcl_NC_006958_1_prot_WP_011014164_1_1124 or lcl_NC_006958_1_prot_WP_011015397_1_2680.
- Ethanol + NAD+ <=> NADH + H+ + Acetaldehyde in the cytosol. Alcohol dehydrogenase (ethanol) (EC 1.1.1.1, 1.1.1.71), encoded by lcl_NC_006958_1_prot_WP_011014164_1_1124 or lcl_NC_006958_1_prot_WP_011015397_1_2680 or lcl_NC_006958_1_prot_WP_011015597_1_2920.
- Acetaldehyde + H+ + NADPH => NADP+ + Ethanol in the cytosol. Alcohol dehydrogenase (ethanol, NADP) (EC 1.1.1.71, 1.1.1.184, 1.1.1.2, 1.1.1.1, 1.1.1.21), encoded by lcl_NC_006958_1_prot_WP_011013571_1_326.
- NAD+ + H2O + Acetaldehyde => NADH + Acetate + 2 H+ in the cytosol. Aldehyde dehydrogenase (acetaldehyde, NAD) (EC 1.2.1.5, 1.2.1.3), encoded by lcl_NC_006958_1_prot_WP_011013720_1_527 or lcl_NC_006958_1_prot_WP_011015295_1_2545 or lcl_NC_006958_1_prot_WP_011015386_1_2669 or lcl_NC_006958_1_prot_WP_011265946_1_2345.
- H2O + Acetaldehyde + NADP+ => Acetate + NADPH + 2 H+ in the cytosol. Aldehyde dehydrogenase (acetaldehyde, NADP) (EC 1.2.1.5, 1.2.1.4, 1.2.1.-), encoded by lcl_NC_006958_1_prot_WP_011013720_1_527 or lcl_NC_006958_1_prot_WP_011015386_1_2669.

Genes: lcl_NC_006958_1_prot_WP_011015386_1_2669, lcl_NC_006958_1_prot_WP_011013661_1_441, lcl_NC_006958_1_prot_WP_011013720_1_527, lcl_NC_006958_1_prot_WP_011015295_1_2545, lcl_NC_006958_1_prot_WP_011014164_1_1124, lcl_NC_006958_1_prot_WP_011015397_1_2680, lcl_NC_006958_1_prot_WP_011015597_1_2920, lcl_NC_006958_1_prot_WP_011013571_1_326, lcl_NC_006958_1_prot_WP_003863269_1_315, lcl_NC_006958_1_prot_WP_011265946_1_2345, lcl_NC_006958_1_prot_WP_003856756_1_947, lcl_NC_006958_1_prot_WP_011015363_1_2644, lcl_NC_006958_1_prot_WP_003856830_1_987, lcl_NC_006958_1_prot_WP_011013898_1_776, lcl_NC_006958_1_prot_2828, lcl_NC_006958_1_prot_WP_003862250_1_1543, lcl_NC_006958_1_prot_WP_011013988_1_910, lcl_NC_006958_1_prot_WP_011014942_1_2078, lcl_NC_006958_1_prot_WP_011015483_1_2780, lcl_NC_006958_1_prot_WP_042383473_1_2879, lcl_NC_006958_1_prot_WP_011014958_1_2098, lcl_NC_006958_1_prot_WP_011014985_1_2132, lcl_NC_006958_1_prot_WP_011013602_1_357, lcl_NC_006958_1_prot_WP_011013815_1_665, lcl_NC_006958_1_prot_WP_011015446_1_2735, lcl_NC_006958_1_prot_WP_011013928_1_827, lcl_NC_006958_1_prot_WP_003862252_1_1542, lcl_NC_006958_1_prot_WP_003855496_1_392, lcl_NC_006958_1_prot_WP_003859605_1_2123, lcl_NC_006958_1_prot_WP_011013662_1_443, lcl_NC_006958_1_prot_WP_011014410_1_1465, lcl_NC_006958_1_prot_WP_011015199_1_2420, lcl_NC_006958_1_prot_WP_011013724_1_532, lcl_NC_006958_1_prot_WP_011013725_1_533, lcl_NC_006958_1_prot_WP_011014747_1_1809, lcl_NC_006958_1_prot_WP_011014873_1_1981, lcl_NC_006958_1_prot_WP_011015482_1_2779, lcl_NC_006958_1_prot_WP_011013348_1_51, lcl_NC_006958_1_prot_WP_011015326_1_2588, lcl_NC_006958_1_prot_WP_011014466_1_1541